# creatinine degradation I (CRNFORCAT-PWY)

Organism: Pseudomonas aeruginosa PAO1
Source: PAMDB

## Proteins
sarcosine oxidase gamma subunit (soxG, PA5419); sarcosine oxidase alpha subunit (soxA, PA5418); sarcosine oxidase delta subunit (soxD, PA5417); sarcosine oxidase beta subunit (soxB, PA5416)

## Metabolites
Hydrogen ion; Water; Oxygen; Hydrogen peroxide; Formaldehyde; Urea; sarcosine; Glycine; creatinine; creatine